peptidylprolyl isomerase
Rhea reaction RHEA:16237 (part 2 of 4)

Enzyme classification: EC 5.2.1.8, peptidylprolyl isomerase
Equation: [protein]-peptidylproline (omega=180) = [protein]-peptidylproline (omega=0)
Left side:
- [protein]-peptidylproline (omega=180): GENERIC:10748; reactive part peptidylproline (omega=180) residue (CHEBI:83834)
Right side:
- [protein]-peptidylproline (omega=0): GENERIC:10747; reactive part peptidylproline (omega=0) residue (CHEBI:83833)
Reaction SMILES (left to right): *C(=O)[C@@H]1CCCN1C(*)=O>>*C(=O)[C@@H]1CCCN1C(*)=O
Status: approved, chemically balanced.
Gene Ontology function: GO:0003755 peptidyl-prolyl cis-trans isomerase activity
Cross-references: EcoCyc PEPTIDYLPROLYL-ISOMERASE-RXN; MetaCyc PEPTIDYLPROLYL-ISOMERASE-RXN; KEGG R04273

- Borrelia recurrentis (strain A1): tig, Trigger factor (B5RPV6; by sequence model)
- Borrelia turicatae (strain 91E135): tig, Trigger factor (A1R039; by sequence model)
- Borreliella afzelii (strain PKo) (Borrelia afzelii): tig, Trigger factor (Q0SMP7; by sequence model)
- Borreliella burgdorferi (strain ATCC 35210 / DSM 4680 / CIP 102532 / B31) (Borrelia burgdorferi): tig, Trigger factor (O51555)
- Bos taurus (Bovine): PPIE, Peptidyl-prolyl cis-trans isomerase E (A4FV72; by similarity); PIN4, Peptidyl-prolyl cis-trans isomerase NIMA-interacting 4 (A6QPY8); FKBP1A, Peptidyl-prolyl cis-trans isomerase FKBP1A (P18203; by similarity); PPID, Peptidyl-prolyl cis-trans isomerase D (P26882; by similarity); FKBP3, Peptidyl-prolyl cis-trans isomerase FKBP3 (P26884); PPIF, Peptidyl-prolyl cis-trans isomerase F, mitochondrial (P30404; by similarity); PPIA, Peptidyl-prolyl cis-trans isomerase A (P62935; by similarity); FKBP1B, Peptidyl-prolyl cis-trans isomerase FKBP1B (P68107); PPIB, Peptidyl-prolyl cis-trans isomerase B (P80311; by similarity); PPIC, Peptidyl-prolyl cis-trans isomerase C (Q08E11; by similarity); PPIH, Peptidyl-prolyl cis-trans isomerase H (Q0P5D0; by similarity); PPWD1, Peptidylprolyl isomerase domain and WD repeat-containing protein 1 (Q29RZ2; by similarity); FKBP10, Peptidyl-prolyl cis-trans isomerase FKBP10 (Q2HJ89); PTPA, Serine/threonine-protein phosphatase 2A activator (Q2KJ44; by similarity); FKBP9, Peptidyl-prolyl cis-trans isomerase FKBP9 (Q2KJC8); FKBP11, Peptidyl-prolyl cis-trans isomerase FKBP11 (Q2YDL5); FKBP2, Peptidyl-prolyl cis-trans isomerase FKBP2 (Q32PA9); PIN1, Peptidyl-prolyl cis-trans isomerase NIMA-interacting 1 (Q5BIN5; by similarity); PPIL1, Peptidyl-prolyl cis-trans isomerase-like 1 (Q5E992; by similarity); FKBP4, Peptidyl-prolyl cis-trans isomerase FKBP4 (Q9TRY0)
- Bradyrhizobium diazoefficiens (strain JCM 10833 / BCRC 13528 / IAM 13628 / NBRC 14792 / USDA 110): tig, Trigger factor (Q89KG0; by sequence model)
- Bradyrhizobium sp. (strain BTAi1 / ATCC BAA-1182): tig, Trigger factor (A5EKB0; by sequence model)
- Bradyrhizobium sp. (strain ORS 278): tig, Trigger factor (A4YVM6; by sequence model)
- Brassica napus (Rape): CYP, Peptidyl-prolyl cis-trans isomerase (P24525)
- Brevibacillus brevis (strain 47 / JCM 6285 / NBRC 100599): tig, Trigger factor (C0ZAG1; by sequence model)
- Brucella abortus (strain 2308): tig, Trigger factor (Q2YNL3; by sequence model); ppi, Probable peptidyl-prolyl cis-trans isomerase (Q2YPY5)
- Brucella abortus (strain S19): tig, Trigger factor (B2S5D1; by sequence model)
- Brucella abortus biovar 1 (strain 9-941): ppi, Probable peptidyl-prolyl cis-trans isomerase (Q57D43); tig, Trigger factor (Q57DK9; by sequence model)
- Brucella anthropi (strain ATCC 49188 / DSM 6882 / CCUG 24695 / JCM 21032 / LMG 3331 / NBRC 15819 / NCTC 12168 / Alc 37) (Ochrobactrum anthropi): tig, Trigger factor (A6X192; by sequence model)
- Brucella melitensis biotype 1 (strain ATCC 23456 / CCUG 17765 / NCTC 10094 / 16M): tig, Trigger factor (Q8YGT8); ppi, Probable peptidyl-prolyl cis-trans isomerase (Q8YHB5)
- Brucella ovis (strain ATCC 25840 / 63/290 / NCTC 10512): tig, Trigger factor (A5VQ80; by sequence model)
- Brucella suis biovar 1 (strain 1330): ppi, Probable peptidyl-prolyl cis-trans isomerase (Q8G0J9); tig, Trigger factor (Q8G129; by sequence model)
- Brugia malayi (Filarial nematode worm): CYP-1, Peptidyl-prolyl cis-trans isomerase 1 (Q27450)
- Buchnera aphidicola subsp. Acyrthosiphon pisum (strain 5A): tig, Trigger factor (B8D9Q1; by sequence model)
- Buchnera aphidicola subsp. Acyrthosiphon pisum (strain APS) (Acyrthosiphon pisum symbiotic bacterium): surA, Chaperone SurA (P57240); tig, Trigger factor (P57546); fkpA, FKBP-type peptidyl-prolyl cis-trans isomerase FkpA (P57599)
- Buchnera aphidicola subsp. Acyrthosiphon pisum (strain Tuc7): tig, Trigger factor (B8D803; by sequence model)
- Buchnera aphidicola subsp. Baizongia pistaciae (strain Bp): fkpA, FKBP-type peptidyl-prolyl cis-trans isomerase FkpA (Q89A61)
- Buchnera aphidicola subsp. Schizaphis graminum (strain Sg): fkpA, FKBP-type peptidyl-prolyl cis-trans isomerase FkpA (Q8K943); tig, Trigger factor (Q8K991; by sequence model); surA, Chaperone SurA (Q8KA01)
- Burkholderia ambifaria (strain ATCC BAA-244 / DSM 16087 / CCUG 44356 / LMG 19182 / AMMD) (Burkholderia cepacia (strain AMMD)): tig, Trigger factor (Q0BEF5; by sequence model)
- Burkholderia ambifaria (strain MC40-6): tig, Trigger factor (B1YRZ6; by sequence model)
- Burkholderia cenocepacia (strain ATCC BAA-245 / DSM 16553 / LMG 16656 / NCTC 13227 / J2315 / CF5610) (Burkholderia cepacia (strain J2315)): tig, Trigger factor (B4EBM4; by sequence model)
- Burkholderia cenocepacia (strain HI2424): tig, Trigger factor (A0K848; by sequence model)
- Burkholderia lata (strain ATCC 17760 / DSM 23089 / LMG 22485 / NCIMB 9086 / R18194 / 383): surA, Chaperone SurA (Q39D35; by sequence model); tig, Trigger factor (Q39FE7; by sequence model)
- Burkholderia mallei (strain ATCC 23344): tig, Trigger factor (Q62JK6; by sequence model); surA, Chaperone SurA (Q62MM4; by sequence model)
- Burkholderia mallei (strain NCTC 10229): tig, Trigger factor (A2SBG2; by sequence model)
- Burkholderia mallei (strain NCTC 10247): tig, Trigger factor (A3MKJ9; by sequence model)
- Burkholderia mallei (strain SAVP1): tig, Trigger factor (A1V4X2; by sequence model)
- Burkholderia multivorans (strain ATCC 17616 / 249): tig, Trigger factor (A9AJQ9; by sequence model)
- Burkholderia orbicola (strain AU 1054): tig, Trigger factor (Q1BH86; by sequence model); surA, Chaperone SurA (Q1BTQ6; by sequence model)
- Burkholderia orbicola (strain MC0-3): tig, Trigger factor (B1JTV1; by sequence model)
- Burkholderia pseudomallei (strain 1106a): tig, Trigger factor (A3NWA7; by sequence model)
- Burkholderia pseudomallei (strain 1710b): tig, Trigger factor (Q3JRC7; by sequence model); surA, Chaperone SurA (Q3JVW8; by sequence model)
- Burkholderia pseudomallei (strain 668): tig, Trigger factor (A3NAI6; by sequence model)
- Burkholderia pseudomallei (strain K96243): tig, Trigger factor (Q63V42; by sequence model); surA, Chaperone SurA (Q63X78; by sequence model)
- Burkholderia thailandensis (strain ATCC 700388 / DSM 13276 / CCUG 48851 / CIP 106301 / E264): tig, Trigger factor (Q2SWQ8; by sequence model); surA, Chaperone SurA (Q2T116; by sequence model)
- Burkholderia vietnamiensis (strain G4 / LMG 22486) (Burkholderia cepacia (strain R1808)): tig, Trigger factor (A4JF06; by sequence model)
- Caenorhabditis briggsae: cyn-9, Peptidyl-prolyl cis-trans isomerase 9 (A8X8D0; by similarity)
- Caldanaerobacter subterraneus subsp. tengcongensis (strain DSM 15242 / JCM 11007 / NBRC 100824 / MB4) (Thermoanaerobacter tengcongensis): prsA, Foldase protein PrsA (Q8R760; by sequence model); tig, Trigger factor (Q8RC26; by sequence model)
- Caldicellulosiruptor bescii (strain ATCC BAA-1888 / DSM 6725 / KCTC 15123 / Z-1320) (Anaerocellum thermophilum): tig, Trigger factor (B9MQ31; by sequence model)
- Caldicellulosiruptor saccharolyticus (strain ATCC 43494 / DSM 8903 / Tp8T 6331): tig, Trigger factor (A4XHV9; by sequence model)
- Calliphora vicina (Blue blowfly) (Calliphora erythrocephala): NINAA, Peptidyl-prolyl cis-trans isomerase, rhodopsin-specific isozyme (P28517)
- Campylobacter concisus (strain 13826): tig, Trigger factor (A7ZB34; by sequence model)
- Campylobacter curvus (strain 525.92): tig, Trigger factor (A7GW44; by sequence model)
- Campylobacter fetus subsp. fetus (strain 82-40): tig, Trigger factor (A0RRI0; by sequence model)
- Campylobacter hominis (strain ATCC BAA-381 / DSM 21671 / CCUG 45161 / LMG 19568 / NCTC 13146 / CH001A): tig, Trigger factor (A7HZE7; by sequence model)
- Campylobacter jejuni (strain RM1221): tig, Trigger factor (Q5HWX5; by sequence model)
- Campylobacter jejuni subsp. jejuni serotype O:2 (strain ATCC 700819 / NCTC 11168): cbf2, Putative peptidyl-prolyl cis-trans isomerase Cbf2 (Q0PAS1); tig, Trigger factor (Q46108)
- Campylobacter jejuni subsp. jejuni serotype O:23/36 (strain 81-176): tig, Trigger factor (A1VXS1; by sequence model); cbf2, Putative peptidyl-prolyl cis-trans isomerase Cbf2 (A1VYV6)
- Campylobacter jejuni subsp. jejuni serotype O:6 (strain 81116 / NCTC 11828): tig, Trigger factor (A8FJZ4; by sequence model)
- Campylobacter lari (strain RM2100 / D67 / ATCC BAA-1060): tig, Trigger factor (B9KDZ7; by sequence model)
- Candida glabrata (strain ATCC 2001 / BCRC 20586 / JCM 3761 / NBRC 0622 / NRRL Y-65 / CBS 138) (Yeast) (Nakaseomyces glabratus): RRD2, Serine/threonine-protein phosphatase 2A activator 2 (Q6FK00); FPR4, FK506-binding protein 4 (Q6FK71; by similarity); FPR3, FK506-binding protein 3 (Q6FKH7); FPR1, FK506-binding protein 1 (Q6FMA3); CPR6, Peptidyl-prolyl cis-trans isomerase D (Q6FNU6); RRD1, Serine/threonine-protein phosphatase 2A activator 1 (Q6FRQ9); FPR2, FK506-binding protein 2 (Q6FSC1)
- Carboxydothermus hydrogenoformans (strain ATCC BAA-161 / DSM 6008 / Z-2901): tig, Trigger factor (Q3AF97; by sequence model)
- Caulobacter vibrioides (strain ATCC 19089 / CIP 103742 / CB 15) (Caulobacter crescentus): tig, Trigger factor (P0CAX0)
- Caulobacter vibrioides (strain NA1000 / CB15N) (Caulobacter crescentus): tig, Trigger factor (B8GX17)
- Cellvibrio japonicus (strain Ueda107) (Pseudomonas fluorescens subsp. cellulosa): tig, Trigger factor (B3PHK7; by sequence model)
- Cereibacter sphaeroides (strain ATCC 17023 / DSM 158 / JCM 6121 / CCUG 31486 / LMG 2827 / NBRC 12203 / NCIMB 8253 / ATH 2.4.1.) (Rhodobacter sphaeroides): tig, Trigger factor (Q3J1L8; by sequence model)
- Cereibacter sphaeroides (strain ATCC 17025 / ATH 2.4.3) (Rhodobacter sphaeroides): tig, Trigger factor (A4WS82; by sequence model)
- Cereibacter sphaeroides (strain ATCC 17029 / ATH 2.4.9) (Rhodobacter sphaeroides): tig, Trigger factor (A3PKL8; by sequence model)
- Cereibacter sphaeroides (strain KD131 / KCTC 12085) (Rhodobacter sphaeroides): tig, Trigger factor (B9KJP3; by sequence model)
- Chelativorans sp. (strain BNC1): tig, Trigger factor (Q11HE1; by sequence model)
- Chlamydia abortus (strain DSM 27085 / S26/3) (Chlamydophila abortus): tig, Trigger factor (Q5L4W8; by sequence model)
- Chlamydia muridarum (strain MoPn / Nigg): mip, Peptidyl-prolyl cis-trans isomerase Mip (Q9PJK1); tig, Trigger factor (Q9PLL9)
- Chlamydia pneumoniae (Chlamydophila pneumoniae): tig, Trigger factor (Q9Z758); mip, Peptidyl-prolyl cis-trans isomerase Mip (Q9Z7P3)
- Chlamydia trachomatis serovar A (strain ATCC VR-571B / DSM 19440 / HAR-13): tig, Trigger factor (Q3KKY7; by sequence model)
- Chlamydia trachomatis serovar D (strain ATCC VR-885 / DSM 19411 / UW-3/Cx): tig, Trigger factor (O84713); mip, Peptidyl-prolyl cis-trans isomerase Mip (P26623)
- Chlamydia trachomatis serovar L2 (strain ATCC VR-902B / DSM 19102 / 434/Bu): tig, Trigger factor (B0B8T3; by sequence model)
- Chlamydia trachomatis serovar L2b (strain UCH-1/proctitis): tig, Trigger factor (B0BAG2; by sequence model)
- Chlorobaculum parvum (strain DSM 263 / NCIMB 8327) (Chlorobium vibrioforme subsp. thiosulfatophilum): tig, Trigger factor (B3QQT5; by sequence model)
- Chlorobaculum tepidum (strain ATCC 49652 / DSM 12025 / NBRC 103806 / TLS) (Chlorobium tepidum): tig, Trigger factor (Q8KB57; by sequence model)
- Chlorobium chlorochromatii (strain CaD3): tig, Trigger factor (Q3AU11; by sequence model)
- Chlorobium limicola (strain DSM 245 / NBRC 103803 / 6330): tig, Trigger factor (B3EGP8; by sequence model)
- Chlorobium phaeobacteroides (strain BS1): tig, Trigger factor (B3ENK5; by sequence model)
- Chlorobium phaeobacteroides (strain DSM 266 / SMG 266 / 2430): tig, Trigger factor (A1BIQ7; by sequence model)
- Chlorocebus aethiops (Green monkey) (Cercopithecus aethiops): PPIA, Peptidyl-prolyl cis-trans isomerase A (P62938; by similarity); FKBP5, Peptidyl-prolyl cis-trans isomerase FKBP5 (Q95L05; by similarity)
- Chloroherpeton thalassium (strain ATCC 35110 / GB-78): tig, Trigger factor (B3QXY8; by sequence model)
- Chromobacterium violaceum (strain ATCC 12472 / DSM 30191 / JCM 1249 / CCUG 213 / NBRC 12614 / NCIMB 9131 / NCTC 9757 / MK): surA, Chaperone SurA (Q7NQB0; by sequence model); tig, Trigger factor (Q7NUY8; by sequence model)
- Chromohalobacter israelensis (strain ATCC BAA-138 / DSM 3043 / CIP 106854 / NCIMB 13768 / 1H11) (Chromohalobacter salexigens): tig, Trigger factor (Q1QVW0; by sequence model); surA, Chaperone SurA (Q1QZ33; by sequence model)
- Citrifermentans bemidjiense (strain ATCC BAA-1014 / DSM 16622 / JCM 12645 / Bem) (Geobacter bemidjiensis): tig, Trigger factor (B5EI26; by sequence model)
- Citrobacter koseri (strain ATCC BAA-895 / CDC 4225-83 / SGSC4696): tig, Trigger factor (A8AK17; by sequence model)
- Clavibacter michiganensis subsp. michiganensis (strain NCPPB 382): tig, Trigger factor (A5CR04; by sequence model)
- Clavibacter sepedonicus (Clavibacter michiganensis subsp. sepedonicus): tig, Trigger factor (B0RAS0; by sequence model)
- Clostridioides difficile (strain 630) (Peptoclostridium difficile): tig, Trigger factor (Q180E9; by sequence model)
- Clostridium acetobutylicum (strain ATCC 824 / DSM 792 / JCM 1419 / IAM 19013 / LMG 5710 / NBRC 13948 / NRRL B-527 / VKM B-1787 / 2291 / W): prsA, Foldase protein PrsA (Q97E99; by sequence model); tig, Trigger factor (Q97FT6; by sequence model)
- Clostridium beijerinckii (strain ATCC 51743 / NCIMB 8052) (Clostridium acetobutylicum): tig, Trigger factor (A6LT26; by sequence model)
- Clostridium botulinum (strain 657 / Type Ba4): tig, Trigger factor (C3KU78; by sequence model); prsA, Foldase protein PrsA (C3KW94; by sequence model)
- Clostridium botulinum (strain ATCC 19397 / Type A): prsA, Foldase protein PrsA (A7FPK5; by sequence model); tig, Trigger factor (A7FYI3; by sequence model)
- Clostridium botulinum (strain Alaska E43 / Type E3): tig, Trigger factor (B2UX14; by sequence model)
- Clostridium botulinum (strain Eklund 17B / Type B): tig, Trigger factor (B2TPC0; by sequence model)
- Clostridium botulinum (strain Hall / ATCC 3502 / NCTC 13319 / Type A): tig, Trigger factor (A5I6W2; by sequence model); prsA, Foldase protein PrsA (A5I7R3; by sequence model)
- Clostridium botulinum (strain Kyoto / Type A2): tig, Trigger factor (C1FLA7; by sequence model); prsA, Foldase protein PrsA (C1FNE4; by sequence model)
- Clostridium botulinum (strain Langeland / NCTC 10281 / Type F): tig, Trigger factor (A7GIH3; by sequence model); prsA, Foldase protein PrsA (A7GJD2; by sequence model)
- Clostridium botulinum (strain Loch Maree / Type A3): prsA, Foldase protein PrsA (B1KTE0; by sequence model); tig, Trigger factor (B1L1D8; by sequence model)
- Clostridium botulinum (strain Okra / Type B1): prsA, Foldase protein PrsA (B1IGZ5; by sequence model); tig, Trigger factor (B1IND8; by sequence model)
- Clostridium kluyveri (strain ATCC 8527 / DSM 555 / NBRC 12016 / NCIMB 10680 / K1): tig, Trigger factor (A5N2K9; by sequence model); prsA, Foldase protein PrsA (A5N4J2; by sequence model)
- Clostridium kluyveri (strain NBRC 12016): prsA, Foldase protein PrsA (B9DY54; by sequence model); tig, Trigger factor (B9E686; by sequence model)
- Clostridium novyi (strain NT): tig, Trigger factor (A0Q2L2; by sequence model)
- Clostridium perfringens (strain 13 / Type A): prsA, Foldase protein PrsA (Q8XHK0; by sequence model); tig, Trigger factor (Q8XKK0; by sequence model)
- Clostridium perfringens (strain ATCC 13124 / DSM 756 / JCM 1290 / NCIMB 6125 / NCTC 8237 / Type A): prsA, Foldase protein PrsA (Q0TMG9; by sequence model); tig, Trigger factor (Q0TQK1; by sequence model)
- Clostridium perfringens (strain SM101 / Type A): prsA, Foldase protein PrsA (Q0SQ68; by sequence model); tig, Trigger factor (Q0ST52; by sequence model)
- Clostridium tetani (strain Massachusetts / E88): tig, Trigger factor (Q891J6; by sequence model); prsA, Foldase protein PrsA (Q899I2; by sequence model)
- Colwellia psychrerythraea (strain 34H / ATCC BAA-681) (Vibrio psychroerythus): surA, Chaperone SurA (Q47VK0; by sequence model); tig, Trigger factor (Q47XL7; by sequence model)
- Corynebacterium aurimucosum (strain ATCC 700975 / DSM 44827 / CIP 107346 / CN-1) (Corynebacterium nigricans): tig, Trigger factor (C3PI36; by sequence model)
- Corynebacterium diphtheriae (strain ATCC 700971 / NCTC 13129 / Biotype gravis): tig, Trigger factor (Q6NFU3; by sequence model)
- Corynebacterium efficiens (strain DSM 44549 / YS-314 / AJ 12310 / JCM 11189 / NBRC 100395): tig, Trigger factor (Q8FN35; by sequence model)
- Corynebacterium glutamicum (strain ATCC 13032 / DSM 20300 / JCM 1318 / BCRC 11384 / CCUG 27702 / LMG 3730 / NBRC 12168 / NCIMB 10025 / NRRL B-2784 / 534): Cgl0830, Probable FK506-binding protein (P42458); tig, Trigger factor (Q8NMZ9; by sequence model)
- Corynebacterium glutamicum (strain R): tig, Trigger factor (A4QGE8; by sequence model)
- Corynebacterium jeikeium (strain K411): tig, Trigger factor (Q4JWV5; by sequence model)
- Corynebacterium kroppenstedtii (strain DSM 44385 / JCM 11950 / CIP 105744 / CCUG 35717): tig, Trigger factor (C4LJV9; by sequence model)
- Coxiella burnetii (strain CbuG_Q212) (Coxiella burnetii (strain Q212)): tig, Trigger factor (B6J0W1; by sequence model)
- Coxiella burnetii (strain CbuK_Q154) (Coxiella burnetii (strain Q154)): tig, Trigger factor (B6J8W5; by sequence model)
- Coxiella burnetii (strain RSA 493 / Nine Mile phase I): mip, Peptidyl-prolyl cis-trans isomerase Mip (P51752); tig, Trigger factor (Q83DJ3; by sequence model)
- Cricetulus griseus (Chinese hamster) (Cricetulus barabensis griseus): PPIA, Peptidyl-prolyl cis-trans isomerase A (P14851; by similarity)
- Cronobacter sakazakii (strain ATCC BAA-894) (Enterobacter sakazakii): tig, Trigger factor (A7MFI9; by sequence model)
- Cryptococcus deneoformans (strain B-3501A) (Cryptococcus neoformans var. neoformans serotype D): CPR2, Peptidyl-prolyl cis-trans isomerase B (P0CP79); CPR6, Peptidyl-prolyl cis-trans isomerase D (P0CP81); CYP3, Peptidyl-prolyl cis-trans isomerase H (P0CP83); CYP1, Peptidyl-prolyl cis-trans isomerase-like 1 (P0CP85); CYP10, Peptidyl-prolyl cis-trans isomerase-like 3 (P0CP87); CYP6, Peptidyl-prolyl cis-trans isomerase-like 4 (P0CP89); CYP8, Peptidyl-prolyl cis-trans isomerase-like 2 (P0CP91); CWC27, Peptidyl-prolyl isomerase CWC27 (P0CP93); FPR1, FK506-binding protein 1 (P0CP95); FPR2, FK506-binding protein 2 (P0CP97); FPR4, FK506-binding protein 4 (P0CP99; by similarity); RRD1, Serine/threonine-protein phosphatase 2A activator 1 (P0CQ01); RRD2, Serine/threonine-protein phosphatase 2A activator 2 (P0CQ03)
- Cryptococcus deneoformans (strain JEC21 / ATCC MYA-565) (Cryptococcus neoformans var. neoformans serotype D): CPR2, Peptidyl-prolyl cis-trans isomerase B (P0CP78); CPR6, Peptidyl-prolyl cis-trans isomerase D (P0CP80); CYP3, Peptidyl-prolyl cis-trans isomerase H (P0CP82); CYP1, Peptidyl-prolyl cis-trans isomerase-like 1 (P0CP84); CYP10, Peptidyl-prolyl cis-trans isomerase-like 3 (P0CP86); CYP6, Peptidyl-prolyl cis-trans isomerase-like 4 (P0CP88); CYP8, Peptidyl-prolyl cis-trans isomerase-like 2 (P0CP90); CWC27, Peptidyl-prolyl isomerase CWC27 (P0CP92); FPR1, FK506-binding protein 1 (P0CP94); FPR2, FK506-binding protein 2 (P0CP96); FPR4, FK506-binding protein 4 (P0CP98; by similarity); RRD1, Serine/threonine-protein phosphatase 2A activator 1 (P0CQ00); RRD2, Serine/threonine-protein phosphatase 2A activator 2 (P0CQ02)
- Cryptococcus neoformans (strain H99 / ATCC 208821 / CBS 10515 / FGSC 9487) (Cryptococcus neoformans var. grubii serotype A): FRR1, FK506-binding protein 1 (O94746)
- Cupriavidus metallidurans (strain ATCC 43123 / DSM 2839 / NBRC 102507 / CH34) (Ralstonia metallidurans): tig, Trigger factor (Q1LM61; by sequence model); surA, Chaperone SurA (Q1LRA3; by sequence model)
- Cupriavidus necator (strain ATCC 17699 / DSM 428 / KCTC 22496 / NCIMB 10442 / H16 / Stanier 337) (Ralstonia eutropha): tig, Trigger factor (Q0KBK5; by sequence model)
- Cupriavidus pinatubonensis (strain JMP 134 / LMG 1197) (Cupriavidus necator (strain JMP 134)): tig, Trigger factor (Q472D4; by sequence model); surA, Chaperone SurA (Q475Q3; by sequence model)
- Cupriavidus taiwanensis (strain DSM 17343 / BCRC 17206 / CCUG 44338 / CIP 107171 / LMG 19424 / R1) (Ralstonia taiwanensis (strain LMG 19424)): tig, Trigger factor (B3R4W0; by sequence model)
- Cutibacterium acnes (strain DSM 16379 / KPA171202) (Propionibacterium acnes): tig, Trigger factor (Q6A7E7; by sequence model)
- Danio rerio (Zebrafish) (Brachydanio rerio): pin4, Peptidyl-prolyl cis-trans isomerase NIMA-interacting 4 (Q503Y7)
- Debaryomyces hansenii (strain ATCC 36239 / CBS 767 / BCRC 21394 / JCM 1990 / NBRC 0083 / IGC 2968) (Yeast) (Torulaspora hansenii): RRD1, Serine/threonine-protein phosphatase 2A activator 1 (Q6BNW4); FPR2, FK506-binding protein 2 (Q6BP84); FPR3, FK506-binding protein 3 (Q6BSE7); RRD2, Serine/threonine-protein phosphatase 2A activator 2 (Q6BU97); CWC27, Peptidyl-prolyl isomerase CWC27 (Q6BWH6); FPR1, FK506-binding protein 1 (Q6BX45); CPR6, Peptidyl-prolyl cis-trans isomerase D (Q6BXZ7)
- Dechloromonas aromatica (strain RCB): surA, Chaperone SurA (Q479U4; by sequence model); tig, Trigger factor (Q47FB5; by sequence model)
- Dehalococcoides mccartyi (strain ATCC BAA-2100 / JCM 16839 / KCTC 5957 / BAV1): tig, Trigger factor (A5FRE4; by sequence model)
- Dehalococcoides mccartyi (strain ATCC BAA-2266 / KCTC 15142 / 195) (Dehalococcoides ethenogenes (strain 195)): tig, Trigger factor (Q3Z8J9; by sequence model)
- Dehalococcoides mccartyi (strain CBDB1): tig, Trigger factor (Q3ZX83; by sequence model)
- Deinococcus deserti (strain DSM 17065 / CIP 109153 / LMG 22923 / VCD115): tig, Trigger factor (C1D0N3; by sequence model)
- Deinococcus geothermalis (strain DSM 11300 / CIP 105573 / AG-3a): tig, Trigger factor (Q1J199; by sequence model)
- Deinococcus radiodurans (strain ATCC 13939 / DSM 20539 / JCM 16871 / CCUG 27074 / LMG 4051 / NBRC 15346 / NCIMB 9279 / VKM B-1422 / R1): tig, Trigger factor (Q9RT21)
- Delftia acidovorans (strain DSM 14801 / SPH-1): tig, Trigger factor (A9C1U7; by sequence model)
- Desulfatibacillum aliphaticivorans: tig, Trigger factor (B8FA61; by sequence model)
- Desulfitobacterium hafniense (strain Y51): tig2, Trigger factor 2 (Q24RN9; by sequence model); tig1, Trigger factor 1 (Q24SJ8; by sequence model)
- Desulforamulus reducens (strain ATCC BAA-1160 / DSM 100696 / MI-1) (Desulfotomaculum reducens): tig, Trigger factor (A4J7M0; by sequence model)
- Desulforapulum autotrophicum (strain ATCC 43914 / DSM 3382 / VKM B-1955 / HRM2) (Desulfobacterium autotrophicum): tig, Trigger factor (C0QGS9; by sequence model)
- Desulforudis audaxviator (strain MP104C): tig, Trigger factor (B1I4R5; by sequence model)
- Desulfosudis oleivorans (strain DSM 6200 / JCM 39069 / Hxd3) (Desulfococcus oleovorans): tig, Trigger factor (A8ZXB6; by sequence model)
- Desulfotalea psychrophila (strain LSv54 / DSM 12343): tig, Trigger factor (Q6AK58; by sequence model)
- Desulfovibrio desulfuricans (strain ATCC 27774 / DSM 6949 / MB): tig, Trigger factor (B8IYM1; by sequence model)
- Dichelobacter nodosus (strain VCS1703A): tig, Trigger factor (A5EWF6; by sequence model)
- Dickeya dadantii (strain 3937) (Erwinia chrysanthemi (strain 3937)): rotA, Peptidyl-prolyl cis-trans isomerase A (O53021)
- Digitalis lanata (Grecian foxglove): PARV12.8, Peptidyl-prolyl cis-trans isomerase Pin1 (Q9LEK8)
- Dinoroseobacter shibae (strain DSM 16493 / NCIMB 14021 / DFL 12): tig, Trigger factor (A8LQQ9; by sequence model)
- Drosophila melanogaster (Fruit fly): ninaA, Peptidyl-prolyl cis-trans isomerase, rhodopsin-specific isozyme (P15425); Cyp1, Peptidyl-prolyl cis-trans isomerase (P25007); Fkbp12, Peptidyl-prolyl cis-trans isomerase Fkbp12 (P48375); dod, Putative peptidyl-prolyl cis-trans isomerase dodo (P54353); Fkbp39, 39 kDa FK506-binding nuclear protein (P54397); cyp33, Peptidyl-prolyl cis-trans isomerase E (Q9V3G3); Fkbp59, FK506-binding protein 59 (Q9VL78; by sequence model); Ptpa, Serine/threonine-protein phosphatase 2A activator (Q9VQQ0; by sequence model)
- Echinococcus granulosus (Hydatid tapeworm): CYP-1, Peptidyl-prolyl cis-trans isomerase (P14088)
- Ectopseudomonas mendocina (strain ymp) (Pseudomonas mendocina): tig, Trigger factor (A4XTZ4; by sequence model)
- Edwardsiella ictaluri (strain 93-146): tig, Trigger factor (C5BCJ5; by sequence model)
- Ehrlichia canis (strain Jake): tig, Trigger factor (Q3YSQ4; by sequence model)
- Ehrlichia chaffeensis (strain ATCC CRL-10679 / Arkansas): tig, Trigger factor (Q2GFT7; by sequence model)
- Ehrlichia ruminantium (strain Gardel): tig, Trigger factor (Q5FFG8; by sequence model)
- Ehrlichia ruminantium (strain Welgevonden): tig, Trigger factor (Q5HBX6; by sequence model)
- Encephalitozoon cuniculi (strain GB-M1) (Microsporidian parasite): CPR1, Peptidyl-prolyl cis-trans isomerase (Q8SRE1); ECU06_0720, Serine/threonine-protein phosphatase 2A activator (Q8SVB5)
- Enterobacter sp. (strain 638): tig, Trigger factor (A4W7A7; by sequence model)
- Enterococcus faecalis (strain ATCC 700802 / V583): tig, Trigger factor (Q837W3; by sequence model); prsA, Foldase protein PrsA (Q837Y9; by sequence model)
- Eremothecium gossypii (strain ATCC 10895 / CBS 109.51 / FGSC 9923 / NRRL Y-1056) (Yeast) (Ashbya gossypii): RRD1, Serine/threonine-protein phosphatase 2A activator 1 (Q753L9); FPR1, FK506-binding protein 1 (Q754K8); FPR3, FK506-binding protein 3 (Q756V1); CPR6, Peptidyl-prolyl cis-trans isomerase D (Q75A33); CWC27, Peptidyl-prolyl isomerase CWC27 (Q75A74); RRD2, Serine/threonine-protein phosphatase 2A activator 2 (Q75BY1)
- Erwinia tasmaniensis (strain DSM 17950 / CFBP 7177 / CIP 109463 / NCPPB 4357 / Et1/99): tig, Trigger factor (B2VHT7; by sequence model)
- Erythrobacter litoralis (strain HTCC2594): tig, Trigger factor (Q2NDC7; by sequence model)
- Escherichia coli (strain 55989 / EAEC): tig, Trigger factor (B7L673; by sequence model)
- Escherichia coli (strain ATCC 8739 / DSM 1576 / NBRC 3972 / NCIMB 8545 / WDCM 00012 / Crooks): tig, Trigger factor (B1J012; by sequence model)
- Escherichia coli (strain K12 / DH10B): tig, Trigger factor (B1XFM4; by sequence model)
- Escherichia coli (strain K12 / MC4100 / BW2952): tig, Trigger factor (C4ZTJ3; by sequence model)
- Escherichia coli (strain SE11): tig, Trigger factor (B6HZP3; by sequence model)
- Escherichia coli (strain SMS-3-5 / SECEC): tig, Trigger factor (B1LJJ3; by sequence model)
- Escherichia coli (strain UTI89 / UPEC): tig, Trigger factor (Q1RFA0; by sequence model); surA, Chaperone SurA (Q1RGE4; by sequence model)
- Escherichia coli O127:H6 (strain E2348/69 / EPEC): tig, Trigger factor (B7UJQ9; by sequence model)
- Escherichia coli O139:H28 (strain E24377A / ETEC): tig, Trigger factor (A7ZIJ4; by sequence model)
- Escherichia coli O157:H7: tig, Trigger factor (P0A851); slyD, FKBP-type peptidyl-prolyl cis-trans isomerase SlyD (P0A9L1); ppiC, Peptidyl-prolyl cis-trans isomerase C (P0A9L7); surA, Chaperone SurA (P0ABZ8; by sequence model); fkpB, FKBP-type 16 kDa peptidyl-prolyl cis-trans isomerase (P0AEM2); ppiA, Peptidyl-prolyl cis-trans isomerase A (P0AFL5); fkpA, FKBP-type peptidyl-prolyl cis-trans isomerase FkpA (P65765)
- Escherichia coli O157:H7 (strain EC4115 / EHEC): tig, Trigger factor (B5Z3U4; by sequence model)
- Escherichia coli O17:K52:H18 (strain UMN026 / ExPEC): tig, Trigger factor (B7N8Z0; by sequence model)
- Escherichia coli O1:K1 / APEC: tig, Trigger factor (A1A8A5; by sequence model)
- Escherichia coli O45:K1 (strain S88 / ExPEC): tig, Trigger factor (B7MD95; by sequence model)
- Escherichia coli O6:H1 (strain CFT073 / ATCC 700928 / UPEC): slyD, FKBP-type peptidyl-prolyl cis-trans isomerase SlyD (P0A9L0); ppiC, Peptidyl-prolyl cis-trans isomerase C (P0A9L6); surA, Chaperone SurA (P0ABZ7; by sequence model); fkpB, FKBP-type 16 kDa peptidyl-prolyl cis-trans isomerase (P0AEM1); ppiA, Peptidyl-prolyl cis-trans isomerase A (P0AFL4); fkpA, FKBP-type peptidyl-prolyl cis-trans isomerase FkpA (P65764); tig, Trigger factor (Q8FKA7; by sequence model)
- Escherichia coli O6:K15:H31 (strain 536 / UPEC): tig, Trigger factor (Q0TKK5; by sequence model)
- Escherichia coli O7:K1 (strain IAI39 / ExPEC): tig, Trigger factor (B7NJ58; by sequence model)
- Escherichia coli O8 (strain IAI1): tig, Trigger factor (B7M3S9; by sequence model)
- Escherichia coli O81 (strain ED1a): tig, Trigger factor (B7MQF2; by sequence model)
- Escherichia coli O9:H4 (strain HS): tig, Trigger factor (A7ZX94; by sequence model)
- Escherichia fergusonii (strain ATCC 35469 / DSM 13698 / CCUG 18766 / IAM 14443 / JCM 21226 / LMG 7866 / NBRC 102419 / NCTC 12128 / CDC 0568-73): tig, Trigger factor (B7LME3; by sequence model)
- Exiguobacterium artemiae (strain DSM 17290 / CCUG 55495 / CIP 109462 / JCM 13490 / 255-15) (Exiguobacterium sibiricum): tig, Trigger factor (B1YJW1; by sequence model); prsA, Foldase protein PrsA (B1YK87; by sequence model)
- Exiguobacterium sp. (strain ATCC BAA-1283 / AT1b): tig, Trigger factor (C4L4J0; by sequence model)
- Felis catus (Cat) (Felis silvestris catus): PPIA, Peptidyl-prolyl cis-trans isomerase A (Q8HXS3; by similarity)
- Finegoldia magna (strain ATCC 29328 / DSM 20472 / WAL 2508) (Peptostreptococcus magnus): tig, Trigger factor (B0S2N7; by sequence model)
- Francisella philomiragia subsp. philomiragia (strain ATCC 25017 / CCUG 19701 / FSC 153 / O#319-036): tig, Trigger factor (B0TZA4; by sequence model)
- Francisella tularensis subsp. holarctica (strain FTNF002-00 / FTA): tig, Trigger factor (A7NBR5; by sequence model)
- Francisella tularensis subsp. holarctica (strain LVS): tig, Trigger factor (Q2A3U2; by sequence model)
- Francisella tularensis subsp. holarctica (strain OSU18): tig, Trigger factor (Q0BM93; by sequence model)
- Francisella tularensis subsp. mediasiatica (strain FSC147): tig, Trigger factor (B2SG17; by sequence model)
- Francisella tularensis subsp. novicida (strain ATCC 15482 / CCUG 33449 / U112): tig, Trigger factor (A0Q6T0; by sequence model)
- Francisella tularensis subsp. tularensis (strain FSC 198): tig, Trigger factor (Q14IK0; by sequence model)
- Francisella tularensis subsp. tularensis (strain SCHU S4 / Schu 4): tig, Trigger factor (Q5NH48; by sequence model)
- Francisella tularensis subsp. tularensis (strain WY96-3418): tig, Trigger factor (A4IYB7; by sequence model)
- Frankia alni (strain DSM 45986 / CECT 9034 / ACN14a): tig, Trigger factor (Q0RPH4; by sequence model)
- Frankia casuarinae (strain DSM 45818 / CECT 9043 / HFP020203 / CcI3): tig, Trigger factor (Q2JDR0; by sequence model)
- Fusobacterium nucleatum subsp. nucleatum (strain ATCC 25586 / DSM 15643 / BCRC 10681 / CIP 101130 / JCM 8532 / KCTC 2640 / LMG 13131 / VPI 4355): tig, Trigger factor (Q8R5Z2; by sequence model)
- Gallus gallus (Chicken): PPIB, Peptidyl-prolyl cis-trans isomerase B (P24367; by similarity); PPIL3, Peptidyl-prolyl cis-trans isomerase-like 3 (Q5ZLV2)
- Geobacillus kaustophilus (strain HTA426): tig, Trigger factor (Q5KWJ8; by sequence model); prsA, Foldase protein PrsA (Q5L289; by sequence model)
- Geobacillus sp. (strain WCH70): tig, Trigger factor (C5D5L5; by sequence model); prsA, Foldase protein PrsA (C5D6L9; by sequence model)
- Geobacillus thermodenitrificans (strain NG80-2): prsA, Foldase protein PrsA (A4IKU2; by sequence model); tig, Trigger factor (A4IRH3; by sequence model)
- Geobacter metallireducens (strain ATCC 53774 / DSM 7210 / GS-15): tig, Trigger factor (Q39UH1; by sequence model)
- Geobacter sp. (strain M21): tig, Trigger factor (C6E2T1; by sequence model)
- Geobacter sulfurreducens (strain ATCC 51573 / DSM 12127 / PCA): tig, Trigger factor (Q74C81; by sequence model)
- Geotalea daltonii (strain DSM 22248 / JCM 15807 / FRC-32) (Geobacter daltonii): tig, Trigger factor (B9M0Y0; by sequence model)
- Geotalea uraniireducens (strain Rf4) (Geobacter uraniireducens): tig, Trigger factor (A5GF99; by sequence model)
- Gibberella zeae (strain ATCC MYA-4620 / CBS 123657 / FGSC 9075 / NRRL 31084 / PH-1) (Wheat head blight fungus) (Fusarium graminearum): CPR6, Peptidyl-prolyl cis-trans isomerase D (Q4HXF6); FPR1, FK506-binding protein 1 (Q4HZB8); RRD1, Serine/threonine-protein phosphatase 2A activator 1 (Q4I0M9); CYP1, Peptidyl-prolyl cis-trans isomerase-like 1 (Q4I1Y1); CPR2, Peptidyl-prolyl cis-trans isomerase B (Q4I5R9); PIN4, Peptidyl-prolyl cis-trans isomerase PIN4 (Q4I665); CYP8, Peptidyl-prolyl cis-trans isomerase-like 2 (Q4IBK5); CYP6, Peptidyl-prolyl cis-trans isomerase-like 4 (Q4IE79); FPR2, FK506-binding protein 2 (Q4IN00); RRD2, Serine/threonine-protein phosphatase 2A activator 2 (Q4INW6); FPR4, FK506-binding protein 4 (Q4INZ9; by similarity); CWC27, Peptidyl-prolyl isomerase CWC27 (Q4IPB3); CYP10, Peptidyl-prolyl cis-trans isomerase-like 3 (Q4IPB8); CYP3, Peptidyl-prolyl cis-trans isomerase H (Q4IPH4)
- Gillisella ampelina (strain ATCC BAA-846 / DSM 112012 / S4) (Agrobacterium vitis): tig, Trigger factor (B9JWZ2; by sequence model)
- Glaesserella parasuis serovar 5 (strain SH0165) (Haemophilus parasuis): tig, Trigger factor (B8F6T9; by sequence model)
- Gloeobacter violaceus (strain ATCC 29082 / PCC 7421): tig, Trigger factor (Q7NDP0; by sequence model)
- Gluconacetobacter diazotrophicus (strain ATCC 49037 / DSM 5601 / CCUG 37298 / CIP 103539 / LMG 7603 / PAl5): tig, Trigger factor (A9HRV7; by sequence model)
- Gluconobacter oxydans (strain 621H) (Gluconobacter suboxydans): tig, Trigger factor (Q5FUR2; by sequence model)
- Glycine max (Soybean) (Glycine hispida): CYP2, Peptidyl-prolyl cis-trans isomerase 2 (A0A0R0H9T5; by similarity); Cyp1, Peptidyl-prolyl cis-trans isomerase 1 (Q8W171; curator inference)
- Gorilla gorilla gorilla (Western lowland gorilla): PPIA, Peptidyl-prolyl cis-trans isomerase A (Q0ZQL0; by similarity)
- Granulibacter bethesdensis (strain ATCC BAA-1260 / CGDNIH1): tig, Trigger factor (Q0BSJ5; by sequence model)
- Haemophilus ducreyi (strain 35000HP / ATCC 700724): tig, Trigger factor (Q7VN98; by sequence model)
- Haemophilus influenzae (strain 86-028NP): tig, Trigger factor (Q4QMK6; by sequence model)
- Haemophilus influenzae (strain ATCC 51907 / DSM 11121 / KW20 / Rd): ppiB, Peptidyl-prolyl cis-trans isomerase B (P44499); surA, Putative peptidyl-prolyl cis-trans isomerase SurA (P44721); HI_0574, Probable FKBP-type peptidyl-prolyl cis-trans isomerase (P44760); slyD, FKBP-type peptidyl-prolyl cis-trans isomerase SlyD (P44830); tig, Trigger factor (P44837)
